A lipid-related gene of Rattus norvegicus (LIPID MAPS Proteome Database).

Summary: member of a family of proteins expressed in salivary gland; high divergence is present between and among mouse and rat homologs [RGD, Feb 2006]

Name of this entry: Spt1, salivary protein 1 (Rattus norvegicus).